A KEGG ortholog group

Functional classification:
KEGG Orthology (KO) > Brite Hierarchies > Protein families: metabolism > Cytochrome P450
Cytochrome P450 > Cytochrome P450, animal type > CYP23 family

This ortholog is cytochrome P450 family 23 subfamily A.
KEGG ortholog K17946
Symbol: CYP23A

Genes in model organisms:
Caenorhabditis elegans (nematode): cyp-23A1

References:
Kraemer BC et al. Molecular pathways that influence human tau-induced pathology in Caenorhabditis elegans. Hum Mol Genet 15:1483-96 (2006) doi:10.1093/hmg/ddl067
